Relations between molecules in a Homo sapiens pathway from KEGG.
These relations were computed from reaction records, so a cited paper may support only one of the underlying steps.

COASY catalyses a step that precedes the step catalysed by AASDHPPT [PMID 11286508, 11923312, 11994049, 12815048, 14514684]; ENPP1 [PMID 1121274, 1679347, 3194209, 3741411, 6378901, 6884990 and 6 more]; PPCDC.
DPYD catalyses a step that precedes the step catalysed by DPYS [PMID 1512248, 8083224, 8221682, 8973361, 9718352, 14705962].
DPYS catalyses a step that precedes the step catalysed by DPYD; UPB1 [PMID 9718352, 10989446, 11508704, 15385443].
ENPP1 catalyses a step that precedes the step catalysed by COASY [PMID 1121274, 1679347, 3194209, 6378901, 8241273, 12654921]; PPCDC, PPCS.
Each of PANK1, PANK3 catalyses a step that precedes the step catalysed by COASY, PPCDC; ENPP1 [PMID 1121274, 1550553, 1651711, 1679347, 3194209, 6378901 and 7 more]; PPCS [PMID 11479594, 11923312, 12095677, 12554685, 12906824, 14523052 and 7 more].
PANK2 catalyses a step that precedes the step catalysed by COASY, PPCDC; ENPP1 [PMID 1121274, 1550553, 1651711, 1679347, 3194209, 6378901 and 7 more]; PPCS [PMID 11479594, 11923312, 12095677, 12554685, 12906824, 14523052 and 6 more].
PANK4 catalyses a step that precedes the step catalysed by COASY, PPCDC; ENPP1 [PMID 1121274, 1550553, 1651711, 1679347, 3194209, 6378901 and 7 more]; PPCS [PMID 11923312].
PPCDC catalyses a step that precedes the step catalysed by COASY [PMID 11923312, 11994049, 14514684, 15581364]; ENPP1, PPCS.
PPCS catalyses a step that precedes the step catalysed by PANK1, PANK2, PANK3, PANK4; PPCDC [PMID 11923312, 12906824, 15581364].
UPB1 catalyses a step that precedes the step catalysed by DPYS.
VNN2 catalyses a step that precedes the step catalysed by PANK1, PANK3 [PMID 10567687, 11491533, 17631502]; PANK2, PANK4 [PMID 10567687, 11491533].
Phosphopantetheine is consumed under control of COASY, ENPP1, PPCDC.
Each of CMP, adenosine 5'-monophosphate, L-cysteine, CTP is consumed under control of PPCS.
coenzyme A is consumed under control of AASDHPPT, COASY.
3'-dephospho-CoA is consumed under control of COASY, ENPP1.
N-[(R)-4-phosphopantothenoyl]-L-cysteine is consumed under control of PPCDC, PPCS.
5,6-dihydrouracil is consumed under control of DPYD [PMID 1512248, 8221682]; DPYS [PMID 8973361, 9718352].
(R)-4'-phosphopantothenic acid is consumed under control of PANK1, PANK2, PANK3, PANK4, PPCS.
Each of ammonia, beta-alanine is consumed under control of UPB1.
apo-[acyl-carrier protein] is consumed under control of AASDHPPT.
pantetheine is consumed under control of PANK1, PANK2, PANK3, PANK4; VNN2 [PMID 8934567, 10567687, 11491533, 22155241, 25478849, 32234503].
uracil is consumed under control of DPYD [PMID 1512248, 8083224, 8221682, 14705962].
N-carbamoyl-beta-alanine is consumed under control of DPYS, UPB1.
Each of N-[(R)-pantothenoyl]-L-cysteine, (R)-pantothenic acid is consumed under control of PANK1, PANK2, PANK3, PANK4.
Phosphopantetheine is used to produce 3'-dephospho-CoA, N-[(R)-4-phosphopantothenoyl]-L-cysteine.
CMP is used to produce (R)-4'-phosphopantothenic acid, CTP, L-cysteine.
coenzyme A is used to produce 3'-dephospho-CoA, ATP, adenosine 3',5'-bismonophosphate, holo-[acyl-carrier protein].
3'-dephospho-CoA is used to produce ATP, Phosphopantetheine, coenzyme A.
N-[(R)-4-phosphopantothenoyl]-L-cysteine is used to produce (R)-4'-phosphopantothenic acid, ATP, CTP, L-cysteine, Phosphopantetheine.
5,6-dihydrouracil is used to produce uracil [PMID 1260500, 1512248, 8221682]; N-carbamoyl-beta-alanine.
(R)-4'-phosphopantothenic acid is used to produce (R)-pantothenic acid, ATP, CMP, N-[(R)-4-phosphopantothenoyl]-L-cysteine, adenosine 5'-monophosphate.
adenosine 5'-monophosphate is used to produce (R)-4'-phosphopantothenic acid, ATP, L-cysteine.
Each of ammonia, beta-alanine is used to produce N-carbamoyl-beta-alanine.
apo-[acyl-carrier protein] is used to produce adenosine 3',5'-bismonophosphate; holo-[acyl-carrier protein] [PMID 4561013, 12815048].
pantetheine is used to produce (R)-pantothenic acid, Phosphopantetheine, cysteamine.
L-cysteine is used to produce CMP, N-[(R)-4-phosphopantothenoyl]-L-cysteine; adenosine 5'-monophosphate [PMID 911815, 1874447, 1998498, 2176490, 2785919, 3170595 and 23 more].
uracil is used to produce 5,6-dihydrouracil [PMID 1260500, 1512248, 8083224, 8221682].
CTP is used to produce CMP, N-[(R)-4-phosphopantothenoyl]-L-cysteine.
N-carbamoyl-beta-alanine is used to produce 5,6-dihydrouracil, ammonia, beta-alanine.
N-[(R)-pantothenoyl]-L-cysteine is used to produce N-[(R)-4-phosphopantothenoyl]-L-cysteine.
(R)-pantothenic acid is used to produce (R)-4'-phosphopantothenic acid.
AASDHPPT controls production of adenosine 3',5'-bismonophosphate, holo-[acyl-carrier protein].
COASY controls production of 3'-dephospho-CoA, Phosphopantetheine, coenzyme A.
DPYD controls production of 5,6-dihydrouracil [PMID 1512248, 8083224, 8221682, 14705962]; uracil [PMID 1512248, 8221682].
DPYS controls production of 5,6-dihydrouracil, N-carbamoyl-beta-alanine.
ENPP1 controls production of 3'-dephospho-CoA, Phosphopantetheine.
Each of PANK1, PANK2, PANK3, PANK4 controls production of (R)-4'-phosphopantothenic acid, (R)-pantothenic acid, N-[(R)-4-phosphopantothenoyl]-L-cysteine, Phosphopantetheine.
PPCDC controls production of N-[(R)-4-phosphopantothenoyl]-L-cysteine, Phosphopantetheine.
PPCS controls production of (R)-4'-phosphopantothenic acid, CMP, CTP, L-cysteine, N-[(R)-4-phosphopantothenoyl]-L-cysteine, adenosine 5'-monophosphate.
UPB1 controls production of N-carbamoyl-beta-alanine, ammonia, beta-alanine.
VNN2 controls production of (R)-pantothenic acid, cysteamine.
Phosphopantetheine reacts with carbon dioxide.
CMP reacts with N-[(R)-4-phosphopantothenoyl]-L-cysteine, diphosphoric acid.
coenzyme A reacts with ADP, apo-[acyl-carrier protein].
Each of 3'-dephospho-CoA, adenosine 5'-monophosphate reacts with diphosphoric acid.
N-[(R)-4-phosphopantothenoyl]-L-cysteine reacts with adenosine 5'-monophosphate, diphosphoric acid.
(R)-4'-phosphopantothenic acid reacts with ADP, CTP, L-cysteine.
ammonia reacts with beta-alanine, carbon dioxide.
carbon dioxide reacts with beta-alanine.
L-cysteine reacts with CTP.

Genes (13): AASDHPPT, COASY, DPYD, DPYS, ENPP1, PANK1, PANK2, PANK3, PANK4, PPCDC, PPCS, UPB1, VNN2
Small molecules (25): (R)-4'-phosphopantothenic acid; (R)-pantothenic acid; 3'-dephospho-CoA; 5,6-dihydrouracil; ADP; ATP; CMP; CTP; L-cysteine; N-[(R)-4-phosphopantothenoyl]-L-cysteine; N-[(R)-pantothenoyl]-L-cysteine; N-carbamoyl-beta-alanine; Phosphopantetheine; adenosine 3',5'-bismonophosphate; adenosine 5'-monophosphate; ammonia; apo-[acyl-carrier protein]; beta-alanine; carbon dioxide; coenzyme A; cysteamine; diphosphoric acid; holo-[acyl-carrier protein]; pantetheine; uracil

Pathway: Pantothenate and CoA biosynthesis
Linked maps: Cysteine and methionine metabolism; Propanoate metabolism; beta-Alanine metabolism